5,6,7,8-tetrahydrofolic acid
organism not stated, Comparative Toxicogenomics Database, MeSH C030371

Interactions in context:
- DHFR protein results in increased chemical synthesis of 5,6,7,8-tetrahydrofolic acid (PMID 17413111)
